Organism: Homo sapiens

Regulation collected from pathway and interaction resources:
- ESR1 (Estrogen receptor) regulates transcription of [this gene product] [HTRIdb; PMID 18414489]
- MYC (Myc proto-oncogene protein) regulates transcription of [this gene product] [HTRIdb; PMID 18414489]

Intercellular roles and location: intracellular

Target: ZNF571
Identifier: Q7Z3V5
Protein name: Zinc finger protein 571